VIII3Gala-nLc8-Cer
KEGG glycan G02760
Also called: (Gal)5 (Glc)1 (GlcNAc)3 (Cer)1

## Properties
- Mass: 1582.4 (Cer)
- Composition: (Gal)5 (Glc)1 (GlcNAc)3 (Cer)1

## Cross-references
- CCSD
- GlyTouCan: G32205XM
- JCGGDB: JCGG-STR013288
